Reaction catalysed:
- (3S)-3,6-diaminohexanoate + acetyl-CoA = (3S)-6-acetamido-3-aminohexanoate + CoA + H(+)
Rhea reactions: (3S)-3,6-diaminohexanoate + acetyl-CoA = (3S)-6-acetamido-3-aminohexanoate + CoA + H(+) (RHEA:33019)

Swiss-Prot proteins (3 in 3 organisms):
- Bacillus subtilis (strain 168): yodP (O34895)
- Methanococcus maripaludis (strain DSM 14266 / JCM 13030 / NBRC 101832 / S2 / LL): ablB (Q6LYX3)
- Methanosarcina mazei (strain ATCC BAA-159 / DSM 3647 / Goe1 / Go1 / JCM 11833 / OCM 88) (Methanosarcina frisia): ablB (Q8PYC8)

This is EC 2.3.1.264, beta-lysine N(6)-acetyltransferase.
Class: Transferases (EC 2.-.-.-) > Acyltransferases (EC 2.3.-.-) > Transferring groups other than amino-acyl groups (EC 2.3.1.-)
Comments:
- The enzyme is found in some methanogenic archaea and bacteria.
- In archaea it is induced under salt stress.
- The product, N(6)-acetyl-beta-L-lysine, serves as a compatible solute, conferring high salt resistance on the producing organisms.
